Caption: Proposed pathway for moenomycin biosynthesis. Solid arrows indicate the order of moenomycin assembly. Structural components shown in red, green and blue indicate the positions of new moieties in the biosynthetic intermediates. Asterisks (*) indicate biologically active compounds. Structures shown are consistent with exact mass and MS2 fragmentation data. Stereochemical assignments are consistent with the extensive body of literature on moenomycins isolated from fermentation broths.(, ) We cannot exclude the possibility that the tailoring enzymes are able to act at multiple points during assembly.
Paper: Complete characterization of the seventeen step moenomycin biosynthetic pathway. Bohdan Ostash, et al. Biochemistry. ;48(37):8830-8841. PMC2747051, F4
Pathway figure: Proposed pathway for moenomycin biosynthesis
